# polysaccharide transporter, PST family
KEGG ortholog K03328
Symbol: TC.PST

[Functional classification]
  KEGG Orthology (KO) > Not Included in Pathway or Brite > Unclassified: signaling and cellular processes > Transport

[Genes in model organisms]
  Bacillus subtilis subsp. subtilis 168: yabM

[Cross-references]
  COG: COG2244
  TC: 2.A.66.2
